SERPINB2 (serpin peptidase inhibitor, clade B (ovalbumin), member 2)
Signalling relations curated in SPIKE. Organism: Homo sapiens.

Interacts with: IRF3 (IP) [PMID 16189514]; PLAU (IP) [PMID 16189514]; RB1 (IP) [PMID 16189514]